L-tryptophan biosynthesis in Methanobrevibacter smithii (strain ATCC 35061 / DSM 861 / OCM 144 / PS)

Class: Amino-acid biosynthesis

Sub-pathway: L-tryptophan from chorismate
Step 2 of 5: Anthranilate phosphoribosyltransferase, gene trpD (Msm_1144), UniProt A5UMC1, EC 2.4.2.18
  N-(5-phospho-beta-D-ribosyl)anthranilate + diphosphate = 5-phospho-alpha-D-ribose 1-diphosphate + anthranilate [RHEA:11768]
  Cofactors: Mg(2+)
  Function: Catalyzes the transfer of the phosphoribosyl group of 5-phosphorylribose-1-pyrophosphate (PRPP) to anthranilate to yield N-(5'-phosphoribosyl)-anthranilate (PRA).
  Evidence for the pathway: by sequence model
